Kinetic measurements of one enzymatic reaction
Homo sapiens: aryl sulfotransferase (EC 2.8.2.1), SULT1A1 (P50225). Source: Analysis of the substrate specificity of human Sulfotransferases SULT1A1 and SULT1A3: Site-directed mutagenesis and kinetic studies (PMID 10441143).
  - forward direction; rate law Michaelis-Menten; recombinant; pH 7, 37 °C; concentration(3'-Phosphoadenylyl sulfate) 5e-08 to 8e-06 M, concentration(4-Cresol) 2e-07 to 0.008 M, Vmax/Km(4-Cresol) 10.5 l g^-1 s^-1, Vmax 5.25e-06 ± 3.333e-07 mol s^-1 g^-1, Km(4-Cresol) 5e-07 ± 1e-07 M
  - forward direction
Homo sapiens: amine sulfotransferase (EC 2.8.2.3), SULT1A3 (P0DMM9). Source: Analysis of the substrate specificity of human Sulfotransferases SULT1A1 and SULT1A3: Site-directed mutagenesis and kinetic studies (PMID 10441143).
  - forward direction; rate law Michaelis-Menten; recombinant; pH 7, 37 °C; concentration(4-Cresol) 2e-07 to 0.008 M, Vmax 7.85e-06 ± 2.5e-07 mol s^-1 g^-1, Km(4-Cresol) 0.001536 ± 0.000122 M, concentration(3'-Phosphoadenylyl sulfate) 5e-08 to 8e-06 M, Vmax/Km(4-Cresol) 0.005 l g^-1 s^-1
  - forward direction

Reaction: 3'-Phosphoadenylyl sulfate + 4-Cresol <-> Adenosine 3',5'-bisphosphate + p-Cresyl sulfate (SABIO-RK)